iCBG21FR (BioModels MODEL2102050001): G cgb00340
Organism: Corynebacterium glutamicum ATCC 13032
26 reactions and 22 genes.

- 4-Aminobutanal + H2O + Nicotinamide adenine dinucleotide -> 4-Aminobutanoate + Nicotinamide adenine dinucleotide - reduced + 2 H+ in the cytosol. Aminobutyraldehyde dehydrogenase (EC 1.2.1.3, 1.2.1.-, 1.2.1.19), encoded by lcl_NC_006958_1_prot_WP_011013661_1_441 or lcl_NC_006958_1_prot_WP_011013720_1_527 or lcl_NC_006958_1_prot_WP_011015295_1_2545.
- Nicotinamide adenine dinucleotide + H2O + Formaldehyde -> Nicotinamide adenine dinucleotide - reduced + 2 H+ + Formate in the cytosol. Aldehyde dehydrogenase  formaldehyde  NAD (EC 1.2.1.46), encoded by lcl_NC_006958_1_prot_WP_003863269_1_315 or lcl_NC_006958_1_prot_WP_011013571_1_326 or lcl_NC_006958_1_prot_WP_011013720_1_527 or lcl_NC_006958_1_prot_WP_011015295_1_2545.
- Nicotinamide adenine dinucleotide + H2O + Acetaldehyde -> Nicotinamide adenine dinucleotide - reduced + Acetate + 2 H+ in the cytosol. Aldehyde dehydrogenase (acetaldehyde, NAD) (EC 1.2.1.5, 1.2.1.3), encoded by lcl_NC_006958_1_prot_WP_011013720_1_527 or lcl_NC_006958_1_prot_WP_011015295_1_2545 or lcl_NC_006958_1_prot_WP_011015386_1_2669 or lcl_NC_006958_1_prot_WP_011265946_1_2345.
- H2O + Acetaldehyde + Nicotinamide adenine dinucleotide phosphate -> Acetate + Nicotinamide adenine dinucleotide phosphate - reduced + 2 H+ in the cytosol. Aldehyde dehydrogenase (acetaldehyde, NADP) (EC 1.2.1.5, 1.2.1.4, 1.2.1.-), encoded by lcl_NC_006958_1_prot_WP_011013720_1_527 or lcl_NC_006958_1_prot_WP_011015386_1_2669.
- H2O + Nicotinamide adenine dinucleotide + Propanal -> Nicotinamide adenine dinucleotide - reduced + Propionate (n-C3:0) + 2 H+ in the cytosol. Aldehyde dehydrogenase  propanal  NAD, encoded by lcl_NC_006958_1_prot_WP_011013720_1_527 or lcl_NC_006958_1_prot_WP_011015295_1_2545.
- Aminoacetaldehyde + Nicotinamide adenine dinucleotide + H2O -> Nicotinamide adenine dinucleotide - reduced + H+ + Glycine in the cytosol. Aldehyde dehydrogenase  aminoacetaldehyde  NAD, encoded by lcl_NC_006958_1_prot_WP_011013720_1_527 or lcl_NC_006958_1_prot_WP_011015295_1_2545.
- H2O + Nicotinamide adenine dinucleotide + Butanal -> Nicotinamide adenine dinucleotide - reduced + 2 H+ + Butyrate (n-C4:0) in the cytosol. Aldehyde dehydrogenase (butanal, NAD), encoded by lcl_NC_006958_1_prot_WP_011013720_1_527 or lcl_NC_006958_1_prot_WP_011015295_1_2545.
- Nicotinamide adenine dinucleotide + H2O + Hexanal -> Nicotinamide adenine dinucleotide - reduced + 2 H+ + Hexanoate (n-C6:0) in the cytosol. Aldehyde dehydrogenase  hexanal  NAD (EC 1.2.1.5, 1.2.1.36, 1.2.1.3, 1.2.1.48), encoded by lcl_NC_006958_1_prot_WP_011013720_1_527 or lcl_NC_006958_1_prot_WP_011015295_1_2545.
- 5-Phospho-alpha-D-ribose 1-diphosphate + ATP -> 1-(5-Phosphoribosyl)-ATP + Diphosphate in the cytosol. ATP phosphoribosyltransferase (EC 2.4.2.17), encoded by lcl_NC_006958_1_prot_WP_003856149_1_1463.
- Nicotinamide adenine dinucleotide + H2O + Betaine aldehyde -> Nicotinamide adenine dinucleotide - reduced + 2 H+ + Glycine betaine in the cytosol. Betaine-aldehyde dehydrogenase (EC 1.2.1.8), encoded by lcl_NC_006958_1_prot_WP_011013720_1_527.
- H2O + Betaine aldehyde + Nicotinamide adenine dinucleotide phosphate -> 2 H+ + Nicotinamide adenine dinucleotide phosphate - reduced + Glycine betaine in the cytosol. Betaine-aldehyde dehydrogenase (EC 1.2.1.8), encoded by lcl_NC_006958_1_prot_WP_011013720_1_527.
- H2O + D-Fructose 1,6-bisphosphate -> D-Fructose 6-phosphate + Phosphate in the cytosol. Fructose-bisphosphatase (EC 3.1.3.11), encoded by lcl_NC_006958_1_prot_WP_003856830_1_987 or lcl_NC_006958_1_prot_WP_011013898_1_776.
- Glycolaldehyde + H2O + Nicotinamide adenine dinucleotide -> Nicotinamide adenine dinucleotide - reduced + 2 H+ + Glycolate in the cytosol. Glycolaldehyde dehydrogenase (EC 1.2.1.21), encoded by lcl_NC_006958_1_prot_WP_011013720_1_527 or lcl_NC_006958_1_prot_WP_011015295_1_2545.
- 5-Phospho-alpha-D-ribose 1-diphosphate + L-Glutamine + H2O -> L-Glutamate + 5-Phospho-beta-D-ribosylamine + Diphosphate in the cytosol. Glutamine phosphoribosyldiphosphate amidotransferase (EC 2.4.2.14), encoded by lcl_NC_006958_1_prot_WP_011014877_1_1989 or lcl_NC_006958_1_prot_WP_011265975_1_2464.
- L-Glutamate + 3-(Imidazol-4-yl)-2-oxopropyl phosphate -> 2-Oxoglutarate + L-Histidinol phosphate in the cytosol. Histidinol-phosphate transaminase (EC 2.6.1.9), encoded by lcl_NC_006958_1_prot_WP_011013481_1_218 or lcl_NC_006958_1_prot_WP_011014880_1_1993.
- L-Glutamate + 3-(Imidazol-4-yl)-2-oxopropyl phosphate <-> 2-Oxoglutarate + L-Histidinol phosphate in the cytosol. Histidinol phosphate transaminase (EC 2.6.1.9), encoded by lcl_NC_006958_1_prot_WP_011013481_1_218.
- Glyoxylate + H2O + Nicotinamide adenine dinucleotide -> Nicotinamide adenine dinucleotide - reduced + 2 H+ + Oxalate in the cytosol. Glyoxylate oxidase, encoded by lcl_NC_006958_1_prot_WP_011013720_1_527 or lcl_NC_006958_1_prot_WP_011015295_1_2545 or lcl_NC_006958_1_prot_WP_011015386_1_2669.
- D-Glyceraldehyde + Nicotinamide adenine dinucleotide + H2O -> (R)-Glycerate + Nicotinamide adenine dinucleotide - reduced + 2 H+ in the cytosol. D-Glyceraldehyde dehydrogenase (EC 1.2.1.3), encoded by lcl_NC_006958_1_prot_WP_011013720_1_527 or lcl_NC_006958_1_prot_WP_011015295_1_2545 or lcl_NC_006958_1_prot_WP_011015386_1_2669.
- 2 Nicotinamide adenine dinucleotide + L-Histidinol + H2O -> 2 Nicotinamide adenine dinucleotide - reduced + L-Histidine + 3 H+ in the cytosol. Histidinol dehydrogenase (EC 1.1.1.23), encoded by lcl_NC_006958_1_prot_WP_011014881_1_1994.
- L-Lactaldehyde + Nicotinamide adenine dinucleotide + H2O -> Nicotinamide adenine dinucleotide - reduced + 2 H+ + L-Lactate in the cytosol. Lactaldehyde dehydrogenase (EC 1.2.1.22), encoded by lcl_NC_006958_1_prot_WP_011013720_1_527 or lcl_NC_006958_1_prot_WP_011015295_1_2545 or lcl_NC_006958_1_prot_WP_011015386_1_2669.
- N-(5-Phospho-D-ribosyl)anthranilate -> 1-(2-Carboxyphenylamino)-1-deoxy-D-ribulose 5-phosphate in the cytosol. Phosphoribosylanthranilate isomerase (irreversible) (EC 5.3.1.24), encoded by lcl_NC_006958_1_prot_WP_003856418_1_1988 or lcl_NC_006958_1_prot_WP_011015582_1_2901.
- 1-(5-Phosphoribosyl)-AMP + H2O -> 1-(5-Phosphoribosyl)-5-[(5-phosphoribosylamino)methylideneamino]imidazole-4-carboxamide in the cytosol. Phosphoribosyl-AMP cyclohydrolase (EC 3.5.4.19), encoded by lcl_NC_006958_1_prot_WP_011014876_1_1985.
- 1-(5-Phosphoribosyl)-5-[(5-phosphoribosylamino)methylideneamino]imidazole-4-carboxamide <-> 5-[(5-phospho-1-deoxyribulos-1-ylamino)methylideneamino]-1-(5-phosphoribosyl)imidazole-4-carboxamide in the cytosol. 1-(5-phosphoribosyl)-5-[(5-phosphoribosylamino)methylideneamino)imidazole-4-carboxamide isomerase (EC 5.3.1.16), encoded by lcl_NC_006958_1_prot_WP_003856418_1_1988.
- L-Glutamine + 5-[(5-phospho-1-deoxyribulos-1-ylamino)methylideneamino]-1-(5-phosphoribosyl)imidazole-4-carboxamide -> L-Glutamate + D-erythro-1-(Imidazol-4-yl)glycerol 3-phosphate + H+ + 5-Amino-1-(5-Phospho-D-ribosyl)imidazole-4-carboxamide in the cytosol. Imidazole-glycerol-3-phosphate synthase (EC 4.1.3.-, 2.4.2.-), encoded by lcl_NC_006958_1_prot_WP_003856413_1_1986.
- D-erythro-1-(Imidazol-4-yl)glycerol 3-phosphate -> H2O + 3-(Imidazol-4-yl)-2-oxopropyl phosphate in the cytosol. Imidazoleglycerol-phosphate dehydratase (EC 4.2.1.19), encoded by lcl_NC_006958_1_prot_WP_003861983_1_1992.
- H2O + Nicotinamide adenine dinucleotide phosphate + Succinic semialdehyde -> Succinate + 2 H+ + Nicotinamide adenine dinucleotide phosphate - reduced in the cytosol. Succinate-semialdehyde dehydrogenase (NADP) (EC 1.2.1.79, 1.2.1.16), encoded by lcl_NC_006958_1_prot_WP_011013348_1_51 or lcl_NC_006958_1_prot_WP_011013720_1_527 or lcl_NC_006958_1_prot_WP_011015326_1_2588.